L-methionine biosynthesis via salvage pathway in Dehalococcoides mccartyi (strain ATCC BAA-2100 / JCM 16839 / KCTC 5957 / BAV1)

Class: Amino-acid biosynthesis

Sub-pathway: L-methionine from S-methyl-5-thio-alpha-D-ribose 1-phosphate
Step 1 of 6: Methylthioribose-1-phosphate isomerase, gene mtnA (DehaBAV1_0494), UniProt A5FRU8, EC 5.3.1.23
  5-(methylsulfanyl)-alpha-D-ribose 1-phosphate = 5-(methylsulfanyl)-D-ribulose 1-phosphate [RHEA:19989]
  Evidence for the pathway: by sequence model
